Lysophosphatidic acid receptor 4

Organism: Homo sapiens

Subunits
Phosphatidylinositol-4,5-bisphosphate 3-kinase catalytic subunit alpha isoform (PIK3CA, UniProt P42336), EC 2.7.1.153; 2.7.11.1. Phosphorylates PtdIns, PtdIns4P and PtdIns(4,5)P2 with a preference for PtdIns(4,5)P2
Phosphatidylinositol-4,5-bisphosphate 3-kinase catalytic subunit gamma isoform (PIK3CG, UniProt P48736), EC 2.7.1.153; 2.7.11.1. 3-phosphorylates the cellular phosphoinositide PtdIns- 4,5-biphosphate (PtdIns(4,5)P2) to produce PtdIns-3, 4,5- triiphosphate (PtdIns(3,4,5)P3). Links G-protein coupled receptor activation to the secondary messenger PtdIns(3,4,5)P3 production
Phosphatidylinositol 3-kinase regulatory subunit alpha (PIK3R1, UniProt P27986). Binds to activated (phosphorylated) protein-Tyr kinases, through its SH2 domain, and acts as an adapter, mediating the association of the p110 catalytic unit to the plasma membrane. Necessary for the insulin-stimulated increase in glucose uptake and glycogen synthesis in insulin-sensitive tissues
Lysophosphatidic acid receptor 4 (Lpar4, UniProt Q8VE54). Receptor for lysophosphatidic acid (LPA), a mediator of diverse cellular activities. Transduces a signal by increasing the intracellular calcium ions and by stimulating adenylyl cyclase activity. The rank order of potency for agonists of this receptor is 1-oleoyl- > 1-stearoyl- > 1-palmitoyl- > 1-myristoyl- > 1-alkyl- > 1-alkenyl-LPA (By similarity).

Reactions it takes part in
[Gα:Guanosine diphosphate:Gβγ:Lysophosphatidic acid receptor 4] => Gβγ + [Guanosine triphosphate:Gα] + [Lysophosphatidic acid:Lysophosphatidic acid receptor 4]
GH-GHR complex => Lysophosphatidic acid receptor 4
Lysophosphatidic acid receptor 4 + PIP2 => PIP3
Lysophosphatidic acid receptor 4 => [Lysophosphatidic acid receptor 4:1-phosphatidylinositol 4,5-bisphosphate phosphodiesterase gamma-1]
Lysophosphatidic acid receptor 4 => Lysophosphatidic acid receptor 4 + PLCG1
1-phosphatidylinositol 4,5-bisphosphate phosphodiesterase gamma-1 + Lysophosphatidic acid receptor 4 => NGF-NGFR complex + [Tumor necrosis factor receptor superfamily member 16 (NGFR):DPM2-KLK2-NGF complex] + Lysophosphatidic acid receptor 4 + 1-phosphatidylinositol 4,5-bisphosphate phosphodiesterase gamma-1
DPM2-KLK2-NGF complex + Tumor necrosis factor receptor superfamily member 16 (NGFR) => [NGF-NGFR complex:DPM2-KLK2-NGF complex:Tumor necrosis factor receptor superfamily member 16 (NGFR):1-phosphatidylinositol 4,5-bisphosphate phosphodiesterase gamma-1 (PLCG1):Lysophosphatidic acid receptor 4]
Tumor necrosis factor receptor superfamily member 16 (NGFR) + Beta-nerve growth factor + Kallikrein-2 (KLK2) + Dolichol phosphate-mannose biosynthesis regulatory protein (DPM2) => [NGF-NGFR complex:DPM2-KLK2-NGF complex:Tumor necrosis factor receptor superfamily member 16 (NGFR):1-phosphatidylinositol 4,5-bisphosphate phosphodiesterase gamma-1 (PLCG1):Lysophosphatidic acid receptor 4]
DPM2-KLK2-NGF complex + Tumor necrosis factor receptor superfamily member 16 (NGFR) => [DPM2-KLK2-NGF-NGFR complex:DPM2-KLK2-NGF complex:Tumor necrosis factor receptor superfamily member 16 (NGFR):Lysophosphatidic acid receptor 4:1-phosphatidylinositol 4,5-bisphosphate phosphodiesterase gamma-1 (PLCG1)]
DPM2-KLK2-NGF complex => [NGF-NGFR complex:DPM2-KLK2-NGF complex:Tumor necrosis factor receptor superfamily member 16 (NGFR):1-phosphatidylinositol 4,5-bisphosphate phosphodiesterase gamma-1 (PLCG1):Lysophosphatidic acid receptor 4]
1-phosphatidylinositol 4,5-bisphosphate phosphodiesterase gamma-1 (PLCG1) + Lysophosphatidic acid receptor 4 => [NGF-NGFR complex:DPM2-KLK2-NGF complex:Tumor necrosis factor receptor superfamily member 16 (NGFR):1-phosphatidylinositol 4,5-bisphosphate phosphodiesterase gamma-1 (PLCG1):Lysophosphatidic acid receptor 4]
DPM2-KLK2-NGF complex + Tumor necrosis factor receptor superfamily member 16 (NGFR) + 1-phosphatidylinositol 4,5-bisphosphate phosphodiesterase gamma-1 (PLCG1) + Lysophosphatidic acid receptor 4 => [NGF-NGFR complex:DPM2-KLK2-NGF complex:Tumor necrosis factor receptor superfamily member 16 (NGFR):1-phosphatidylinositol 4,5-bisphosphate phosphodiesterase gamma-1 (PLCG1):Lysophosphatidic acid receptor 4]
[NGF-NGFR complex:DPM2-KLK2-NGF complex:Tumor necrosis factor receptor superfamily member 16 (NGFR):1-phosphatidylinositol 4,5-bisphosphate phosphodiesterase gamma-1 (PLCG1):Lysophosphatidic acid receptor 4] + Water => PIP2
DPM2-KLK2-NGF-NGFR complex + Tumor necrosis factor receptor superfamily member 16 (NGFR) + 1-phosphatidylinositol 4,5-bisphosphate phosphodiesterase gamma-1 (PLCG1) + Lysophosphatidic acid receptor 4 => [DPM2-KLK2-NGF-NGFR complex:Dolichol phosphate-mannose biosynthesis regulatory protein (DPM2):Kallikrein-2 (KLK2):Beta-nerve growth factor:Tumor necrosis factor receptor superfamily member 16 (NGFR):1-phosphatidylinositol 4,5-bisphosphate phosphodiesterase gamma-1 (PLCG1):Lysophosphatidic acid receptor 4]
[DPM2-KLK2-NGF-NGFR complex:Dolichol phosphate-mannose biosynthesis regulatory protein (DPM2):Kallikrein-2 (KLK2):Beta-nerve growth factor:Tumor necrosis factor receptor superfamily member 16 (NGFR):1-phosphatidylinositol 4,5-bisphosphate phosphodiesterase gamma-1 (PLCG1):Lysophosphatidic acid receptor 4] + Water => PIP2

Regulation
Lysophosphatidic acid activates (+) [Gα:Guanosine diphosphate:Gβγ:Lysophosphatidic acid receptor 4]